EYA3 (Homo sapiens): relations recorded in PhosphoSitePlus

EYA3 has its phosphorylation controlled by ATM [PMID 17525332, 18077418, 19234442, 19351884, 23186163]; SRC [PMID 19651622, 19664994, 21659604, 21712546, 21983960, 22115753 and 7 more].